Type: protein
Organism: Homo sapiens

Curated causal relations that act on it:
- HAP1 (Huntingtin-associated protein 1) up-regulates the activity of [this protein] by binding.
  Evidence (PMID 23532844; Homo sapiens, fibroblast): Huntingtin-associated protein-1 (Hap1) is a regulatory protein that binds [this protein], and Hap1 knock-out mice have been reported to have JBTS-like phenotypes, suggesting a role for Hap1 in ciliogenesis.

Regulated entity: AHI1
Identifier: Q8N157
Protein name: Jouberin